Data on one enzyme class from the literature (BRENDA)

Aksnes, H.; Van Damme, P.; Goris, M.; Starheim, K.K.; Marie, M.; St?ve, S.I.; Hoel, C.; Kalvik, T.V.; Hole, K.; Glomnes, N.; Furnes, C.; Ljostveit, S.; Ziegler, M.; Niere, M.; Gevaert, K.; Arnesen, T. An organellar Nalpha-acetyltransferase, Naa60, acetylates cytosolic N termini of transmembrane proteins and maintains Golgi integrity (2015), Cell Rep., 10, 1362-1374.
Organisms: Homo sapiens
Localisation: Golgi apparatus (isoform Naa60 faces the cytosolic side of intracellular membranes. Localization depends on a C-terminal membrane-integrating region)
Source tissue: A-431 cell; HEK-293 cell; HeLa cell; HeLa-S3 cell
Application: analysis (development of a proteolysis-based assay, named PROMPT, i.e. PROtease assay for Membrane Protein Topology, to determine the topology of protein C-termini)

Aksnes, H.; Marie, M.; Arnesen, T. Holding it together: Naa60 at the Golgi (2015), Oncotarget, 6, 15726-15727.
Organisms: Homo sapiens
Natural substrates and products: acetyl-CoA + an N-terminal-L-methionyl-[transmembrane protein] -> an N-terminal-Nalpha-acetyl-L-methionyl-[transmembrane protein] + CoA
Localisation: Golgi apparatus

Van Damme, P.; Hole, K.; Pimenta-Marques, A.; Helsens, K.; Vandekerckhove, J.; Martinho, R.G.; Gevaert, K.; Arnesen, T. NatF contributes to an evolutionary shift in protein N-terminal acetylation and is important for normal chromosome segregation (2011), PLoS Genet., 7, e1002169.
Organisms: Homo sapiens
Substrates and products: acetyl-CoA + MAPLDLDRWGRPVGRRRRPVRVYP -> Nalpha-acetyl-MAPLDLDRWGRPVGRRRRPVRVYP + CoA; acetyl-CoA + MDELFPLRWGRPVGRRRRPVRVYP -> Nalpha-acetyl-MDELFPLRWGRPVGRRRRPVRVYP + CoA; acetyl-CoA + MKKSYSGRWGRPVGRRRRPVRVYP -> Nalpha-acetyl-MKKSYSGRWGRPVGRRRRPVRVYP + CoA; acetyl-CoA + MLGPEGGRWGRPVGRRRRPVRVYP -> Nalpha-acetyl-MLGPEGGRWGRPVGRRRRPVRVYP + CoA (second highest N-terminal acetylation activity); acetyl-CoA + MLGTEGGRWGRPVGRRRRPVRVYP -> Nalpha-acetyl-MLGTEGGRWGRPVGRRRRPVRVYP + CoA (highest N-terminal acetylation activity); almost no activity with peptides SESSSKSRWGRPVGRRRRPVRVYP and SYSMDHFRWGRPVGRRRRPVRVYP
Function: physiological function (the enzyme is important for normal chromosome segregation)
Cloning: expressed in Escherichia coli BL21 Star cells
Purification: HisTrap column chromatography and Superdex 75 gel filtration

Chen, J.Y.; Liu, L.; Cao, C.L.; Li, M.J.; Tan, K.; Yang, X.; Yun, C.H. Structure and function of human Naa60 (NatF), a Golgi-localized bi-functional acetyltransferase (2016), Sci. Rep., 6, 31425.
Organisms: Homo sapiens
Substrates and products: acetyl-CoA + MKGKEEKEGGAR -> Nalpha-acetyl-MKGKEEKEGGAR + CoA; the enzyme also harbors lysine Nepsilon-acetyltransferase activity to catalyze the acetylation of lysine epsilon-amine
Localisation: Golgi apparatus
Variants: D81A APPLICATION (the mutant shows about 2fold increased activity compared to the wild type enzyme); D83A (the mutant shows about 2.8fold increased activity compared to the wild type enzyme); E37A (the mutant shows wild type activity); E80A (the mutant shows about 3.6fold increased activity compared to the wild type enzyme); F34A (inactive); H138A (inactive); H139F (inactive); K79A (the mutant shows about 20% reduced activity compared to the wild type enzyme); K79Q (the mutant shows about 1.8fold increased activity compared to the wild type enzyme); K79R (the mutant shows about 1.5fold increased activity compared to the wild type enzyme); L140A (the mutant shows about 20% reduced activity compared to the wild type enzyme); N143A (the mutant shows about 60% reduced activity compared to the wild type enzyme); Y165A (inactive); Y38A (inactive); Y97A (inactive); Y97F (inactive)
Crystal structure: in complex with acetyl-coenzyme A or coenzyme A, hanging drop vapor diffusion method, using 10 mM Tris pH 8.0, 75 mM NaCl, 0.5% (v/v) glycerol, 3% (v/v) Tacsimate pH 4.0, and 7.5% (w/v) polyethylene glycol 3350

Osberg, C.; Aksnes, H.; Ninzima, S.; Marie, M.; Arnesen, T. Microscopy-based Saccharomyces cerevisiae complementation model reveals functional conservation and redundancy of N-terminal acetyltransferases (2016), Sci. Rep., 6, 31627.
Organisms: Homo sapiens
Natural substrates and products: acetyl-CoA + an N-terminal-L-methionyl-[transmembrane protein] -> an N-terminal-Nalpha-acetyl-L-methionyl-[transmembrane protein] + CoA

Stove, S.; Magin, R.; Foyn, H.; Haug, B.; Marmorstein, R.; Arnesen, T. Crystal structure of the Golgi-associated human Nalpha-acetyltransferase 60 reveals the molecular determinants for substrate-specific acetylation (2016), Structure, 24, 1044-1056.
Organisms: Homo sapiens
Natural substrates and products: acetyl-CoA + an N-terminal-L-methionyl-[transmembrane protein] -> an N-terminal-Nalpha-acetyl-L-methionyl-[transmembrane protein] + CoA
Substrates and products: acetyl-CoA + MAPL -> CoA + N-acetyl-MAPL (best substrate); acetyl-CoA + MKAV -> CoA + N-acetyl-MKAV; acetyl-CoA + MKQY -> CoA + N-acetyl-MKQY; acetyl-CoA + MLGP -> CoA + N-acetyl-MLGP (worst substrate); acetyl-CoA + MVSM -> CoA + N-acetyl-MVSM
Inhibitors (-): CoA-Ac-MAPLDLD-NH2 (very potent inhibitor); CoA-Ac-MKAVQAD-NH2 (very potent inhibitor); desulfo-CoA
IC50: 0.001 mM for CoA-Ac-MAPLDLD-NH2 (pH and temperature not specified in the publication); 0.00244 mM for CoA-Ac-MKAVQAD-NH2 (pH and temperature not specified in the publication); 0.395 mM for desulfo-CoA (pH and temperature not specified in the publication)
Localisation: Golgi apparatus
Variants: D81A (the mutant shows 136.9% catalytic efficiency compared to the wild type enzyme); H138A (the mutant is unstable and cannot be purified); H138F (the mutant is unstable and cannot be purified); I167A (the mutant shows an approximate 2.5 to 4fold reduction in kcat and a small increase in KM value, so the catalytic efficiency of this mutant is approximately 3fold of the wild type enzyme); I36A (the mutant shows a 6fold reduction in catalytic efficiency compared to the wild type enzyme); I84A (the mutant shows 200.4% catalytic efficiency compared to the wild type enzyme); L140A (the mutant has a 4-5fold increase in kcat but at the same time a 5-10fold increase in KM value , so the catalytic efficiency of this mutant is approximately 0.5fold of the wild type enzyme); P35A (the mutant shows a 6fold reduction in catalytic efficiency compared to the wild type enzyme); P35A/I36A/I167A (inactive); Y164A (the mutant shows 141.7% catalytic efficiency compared to the wild type enzyme); Y164F (the mutant shows 154.9% catalytic efficiency compared to the wild type enzyme); Y165F (the mutant has an approximately 4fold reduction in catalytic efficiency compared to the wild type enzyme); Y38A (inactive); Y97F (the mutant shows complete loss of catalytic activity)
Subunits: homodimer (x-ray crystallography)
Crystal structure: hanging drop vapor diffusion method, using 3% (w/v) tacsimate, 0.1 M bis-Tris (pH 6.5), and 16% polyethylene glycol (PEG) 3350
Cloning: expressed in Escherichia coli Rosetta (DE3) pLys cells
Purification: nickel resin column chromatography and Superdex 200 gel filtration

Aksnes, H.; Goris, M.; Stroemland, O.; Drazic, A.; Waheed, Q.; Reuter, N.; Arnesen, T. Molecular determinants of the N-terminal acetyltransferase Naa60 anchoring to the Golgi membrane (2017), J. Biol. Chem., 292, 6821-6837 .
Organisms: Homo sapiens
Natural substrates and products: acetyl-CoA + an N-terminal-L-methionyl-[transmembrane protein] -> an N-terminal-Nalpha-acetyl-L-methionyl-[transmembrane protein] + CoA; the enzyme has a preference for acetylating N-termini of the transmembrane proteins
Cofactors: acetyl-CoA
Function: evolution (Nalpha-acetyltransferase 60 (Naa60) belongs to a family of enzymes known as N-terminal acetyltransferases (NATs)); catalytic mechanism of Naa60, structure-function analysis, molecular dynamics simulations, overview; physiological function (enzyme Naa60 has importance in maintaining the structural integrity of the Golgi apparatus in human cells)
Localisation: Golgi membrane (Naa60 attaches to membranes of the Golgi apparatus. Molecular determinants for the interaction of Naa60 with the membrane by means of computational modeling, in vitro liposome assays including intrinsic tryptophan fluorescence, circular dichroism, and isothermal titration calorimetry (ITC), and mutational analysis combined with localization determination in cellulo. Model of Naa60 membrane association and N-terminal acetylation at the membrane, overview. Peripheral binding to Golgi-like liposomes. Naa60 has a preference for phosphatidylinositol 4-phosphate which may recruit it to the Golgi membrane mainly through Arg212 and Arg215 of Pred-alpha2, and through Lys233 and Arg240 of the C-terminal tail); the C-terminal tail of Naa60 (amino acids 182-242), which constitutes an extra segment, not present in the other catalytic Naas, is defined as the part providing organellar localization. Human eGFP-tagged Naa60 displays an organellar localization recombinantly expressed in Saccharomyces cerevisiae, and this localization pattern is lost and replaced by a cytosolic signal upon truncation of the last 61 amino acids. Naa60 uses a membrane targeting mechanism that is also functional in fungi, although Naa60 is not found in this kingdom. After incubation of the Naa60(189-242) peptide with Golgi-like liposomes composed of 52% phosphatidylcholine, 20% phosphatidylethanolamine, 15% cholesterol, 8% phosphatidylinositol 4-phosphate, and 5% phosphatidylserine, a clear blue shift from 355 to 348 nm is observed, hence indicating an interaction between Naa60(189-242) and these liposomes, residue Trp227 dips into the membrane
Source tissue: HeLa cell
Variants: I190A/L191A/Y193A/I194A (site-directed mutagenesis, enzyme deletions suggest membrane interaction by two regions matching the predicted helices (Pred), hydrophobic amino acids in Pred-alpha are mutated. The I190A/L191A/Y193A/I194A mutation, which involves two of the buried amino acids from Pred-alpha1, causes a mixed organellar and cytosolic localization in contrast to the wild-type. This mutation either causes only partially impaired membrane integration of Pred-alpha1 or additional segments are able to maintain some membrane association without Pred-alpha1. Truncation and deletion constructs of eGFP-tagged Naa60 demonstrate regions in the C-terminal tail important for membrane association in cellulo); I209W/W227F (site-directed mutagenesis); L197A/L201A/L204A/I209A (site-directed mutagenesis, the mutation results in a mixed localization of the enzyme, with a partial and almost completely extractable organellar fraction, but with a more severe degree of mislocalization compared with mutant I190A/L191A/Y193A/I194A); generation of truncated enzyme fragment Naa60(189-242), which peripherally binds Golgi-like liposomes possibly with a horizontal orientation of helices relative to the membrane bilayer; Y193W/W227F (site-directed mutagenesis); Y214W/W227F (site-directed mutagenesis)
Cloning: gene NAA60, recombinant expression of eGFP-tagged enzyme in Saccharomyces cerevisiae in the Golgi apparatus

Enzyme: EC 2.3.1.259: N-terminal methionine Nalpha-acetyltransferase NatF.
Synonyms: EC 2.3.1.88, N-terminal acetyltransferase, Naa60, Naa60p, Nalpha-acetyltransferase 60, NatF
Aksnes 2015a, Protein: NAA60 (Q9H7X0)
Aksnes 2015a, Names used: Naa60; Nalpha-acetyltransferase 60; NatF
Aksnes 2015b, Names used: Naa60; Nalpha-acetyltransferase 60
Van Damme 2011, Protein: NAA60 (Q9H7X0)
Van Damme 2011, Names used: Naa60p; NatF
Chen 2016, Protein: NAA60 (Q9H7X0)
Chen 2016, Names used: Naa60; NatF
Osberg 2016, Names used: Naa60; NatF
Stove 2016, Protein: NAA60 (Q9H7X0)
Stove 2016, Names used: Naa60; Nalpha-acetyltransferase 60; NatF
Aksnes 2017, Protein: NAA60 (Q9H7X0)
Aksnes 2017, Names used: N-terminal acetyltransferase; Naa60; Nalpha-acetyltransferase 60; NatF